Organism: Homo sapiens

Subunits:
Interleukin-12 receptor subunit beta-2 (IL12RB2, UniProt Q99665). Receptor for interleukin-12. This subunit is the signaling component coupling to the JAK2/STAT4 pathway. Promotes the proliferation of T-cells as well as NK cells. Induces the promotion of T-cells towards the Th1 phenotype by strongly enhancing IFN-gamma production.
Tyrosine-protein kinase JAK2 (JAK2, UniProt O60674), EC 2.7.10.2. Non-receptor tyrosine kinase involved in various processes such as cell cycle progression, apoptosis, mitotic recombination, genetic instability and histone modifications. In the cytoplasm, plays a pivotal role in signal transduction via its association with cytokine receptors, which constitutes an initiating step in signaling for many members of the cytokine receptor superfamily including the receptors for growth hormone (GHR), prolactin (PRLR), leptin (LEPR), erythropoietin (EPOR), granulocyte-macrophage colony-stimulating factor (CSF2), thrombopoietin (THPO) and multiple interleukins. Following stimulation with erythropoietin (EPO) during erythropoiesis, it is autophosphorylated and activated, leading to its association with erythropoietin receptor (EPOR) and tyrosine phosphorylation of residues in the EPOR cytoplasmic domain. Also involved in promoting the localization of EPOR to the plasma membrane. Also acts downstream of some G-protein coupled receptors. Plays a role in the control of body weight. In the nucleus, plays a key role in chromatin by specifically mediating phosphorylation of 'Tyr-41' of histone H3 (H3Y41ph), a specific tag that promotes exclusion of CBX5 (HP1 alpha) from chromatin

Enzyme or complex: JAK2-IL12RB2 complex